A KEGG ortholog group

Pathways
- Neuroactive ligand-receptor interaction (map04080)
- Neuroactive ligand signaling (map04082)
- Cadherin signaling (map04519)
- Retrograde endocannabinoid signaling (map04723)
- GABAergic synapse (map04727)
- map04900 (map04900)
- Morphine addiction (map05032)
- Nicotine addiction (map05033)

Functional classification
- KEGG Orthology (KO) > Brite Hierarchies > Protein families: signaling and cellular processes > Ion channels
- Ion channels > Ligand-gated channels > GABA-A

The ortholog described above: gamma-aminobutyric acid receptor subunit rho
KEGG ortholog K05190
Symbol: GABRR

Genes in model organisms
- Homo sapiens (human): GABRR3, GABRR1, GABRR2
- Mus musculus (house mouse): Gabrr1, Gabrr2, Gabrr3
- Rattus norvegicus (rat): Gabrr3, Gabrr1, Gabrr2
- Danio rerio (zebrafish): 100330554, 561083, gabrr1, gabrr2b, gabrr3a, gabrr2a

Cross-references
- GO: 0004890
- TC: 1.A.9.5

References
- Cutting GR et al. Cloning of the gamma-aminobutyric acid (GABA) rho 1 cDNA: a GABA receptor subunit highly expressed in the retina. Proc Natl Acad Sci U S A 88:2673-7 (1991) PMID:1849271
- Cutting GR et al. Identification of a putative gamma-aminobutyric acid (GABA) receptor subunit rho2 cDNA and colocalization of the genes encoding rho2 (GABRR2) and rho1 (GABRR1) to human chromosome 6q14-q21 and mouse chromosome 4. Genomics 12:801-6 (1992) PMID:1315307
- Bailey ME et al. Genetic linkage and radiation hybrid mapping of the three human GABA(C) receptor rho subunit genes: GABRR1, GABRR2 and GABRR3. Biochim Biophys Acta 1447:307-12 (1999) doi:10.1016/S0167-4781(99)00167-0
